An enzyme

[Reaction]
ATP + NH3 = ADP + phosphoramide

[Reactions in KEGG]
ATP + Ammonia <=> ADP + Phosphoramidate (R00141)

[Substrates]
ATP; NH3

[Products]
ADP; phosphoramide

Name of this enzyme: ammonia kinase
EC 2.7.3.8
Class: Transferases > Transferring phosphorus-containing groups > Phosphotransferases with a nitrogenous group as acceptor
Systematic name: ATP:ammonia phosphotransferase
Also called: phosphoramidate-adenosine diphosphate phosphotransferase; phosphoramidate-ADP-phosphotransferase

[Comment]
Has a wide specificity. In the reverse direction, N-phosphoglycine and N-phosphohistidine can also act as phosphate donors, and ADP, dADP, GDP, CDP, dTDP, dCDP, IDP and UDP can act as phosphate acceptors (in decreasing order of activity).

[History]
EC 2.7.3.8 created 1972

[References]
Dowler MJ and Nakada HI. Yeast phosphoramidate-adenosine diphosphate phosphotransferase. J Biol Chem 243:1434-40 (1968) PMID:5647264
